Phosphatase: PPM1A (protein phosphatase, Mg2+/Mn2+ dependent 1A)
Species: Homo sapiens
Database: DEPOD

Protein substrates and sites (21):
- AXIN1 (axin 1): (in vitro and in vivo); PMID 10644691
- CDC42BPA (CDC42 binding protein kinase alpha): (in vitro); PMID 18586681
- CDC42BPB (CDC42 binding protein kinase beta): (in vitro); PMID 18586681
- CDK2 (cyclin dependent kinase 2): Thr-160 PVRTYtHEVVT (in vitro); PMID 10934208
- CDK6 (cyclin dependent kinase 6): Thr-177 FQMALtSVVVT (in vitro); PMID 10934208
- CDK9 (cyclin dependent kinase 9): Thr-186 QPNRYtNRVVT (in vitro and in vivo); PMID 18829461
- CETN1 (centrin 1): Thr-138 LGENLtDEELQ (in vitro); PMID 22820751
- EEF2 (eukaryotic translation elongation factor 2): Thr-57, Thr-59 GETRFtDTRKD, TRFTDtRKDEQ (in vitro); PMID 8386634, 7548224, 2176079
- GRM3 (glutamate metabotropic receptor 3): Ser-845 HLNRFsVSGTG (in vitro); PMID 14663150
- IKBKB (inhibitor of nuclear factor kappa B kinase subunit beta): Ser-177, Ser-181 ELDQGsLCTSF, GSLCTsFVGTL (in vitro and in vivo); PMID 18930133
- MAP2K4 (mitogen-activated protein kinase kinase 4): (in vitro and in vivo); PMID 9707433
- MAP2K6 (mitogen-activated protein kinase kinase 6): (in vitro and in vivo); PMID 9707433
- MAPK14 (mitogen-activated protein kinase 14): (in vitro and in vivo); PMID 9707433, 18586681
- MSN (moesin): Thr-558 RDKYKtLRQIR (in vitro); PMID 10480873
- PAK1 (p21 (RAC1) activated kinase 1): Ser-57, Ser-198 in ref. DRFYRsILAGD, PEHTKsVYTRS (in vitro and in vivo); PMID 18586681
- PAK2 (p21 (RAC1) activated kinase 2): (in vitro); PMID 18586681
- PIK3R1 (phosphoinositide-3-kinase regulatory subunit 1): Ser-608 TEDQYsLVEDD (in vivo); PMID 15016818
- PRKCD (protein kinase C delta): Thr-507, Ser-645, Ser-664 ESRAStFCGTP, EKARLsYSDKN, AFAGFsFVNPK (in vitro); PMID 11959144
- SMAD1 (SMAD family member 1): (in vitro and in vivo); PMID 16931515
- SMAD2 (SMAD family member 2): (in vitro); PMID 16751101
- SMAD3 (SMAD family member 3): (in vitro); PMID 16751101
